# ankyrin repeat and SOCS box protein 15
KEGG ortholog K10337
Symbol: ASB15

[Genes in model organisms]
  Homo sapiens (human): ASB15
  Mus musculus (house mouse): Asb15
  Rattus norvegicus (rat): Asb15
